RHEA:49852: (3E)-octenoyl-CoA = (2E)-octenoyl-CoA

Left side:
- (3E)-octenoyl-CoA [(3E)-octenoyl-CoA(4−)]: CHEBI:131962; formula C29H44N7O17P3S, charge -4; SMILES CCCC/C=C/CC(=O)SCCNC(=O)CCNC(=O)[C@H](O)C(C)(C)COP(=O)([O-])OP(=O)([O-])OC[C@H]1O[C@@H](n2cnc3c(N)ncnc32)[C@H](O)[C@@H]1OP(=O)([O-])[O-]
Right side:
- (2E)-octenoyl-CoA [trans-oct-2-enoyl-CoA(4−)]: CHEBI:62242; formula C29H44N7O17P3S, charge -4; SMILES CCCCC/C=C/C(=O)SCCNC(=O)CCNC(=O)[C@H](O)C(C)(C)COP(=O)([O-])OP(=O)([O-])OC[C@H]1O[C@@H](n2cnc3c(N)ncnc32)[C@H](O)[C@@H]1OP(=O)([O-])[O-]
Reaction SMILES (left to right): CCCC/C=C/CC(=O)SCCNC(=O)CCNC(=O)[C@H](O)C(C)(C)COP(=O)([O-])OP(=O)([O-])OC[C@H]1O[C@@H](N2C=NC3=C(N)N=CN=C32)[C@H](O)[C@@H]1OP(=O)([O-])[O-]>>CCCCC/C=C/C(=O)SCCNC(=O)CCNC(=O)[C@H](O)C(C)(C)COP(=O)([O-])OP(=O)([O-])OC[C@H]1O[C@@H](N2C=NC3=C2N=CN=C3N)[C@H](O)[C@@H]1OP(=O)([O-])[O-]
Status: approved, chemically balanced.
Gene Ontology function: GO:0004165 delta(3)-delta(2)-enoyl-CoA isomerase activity
Specific form of: a (3E)-enoyl-CoA = a 4-saturated (2E)-enoyl-CoA (RHEA:45228)

Enzymes curated in Swiss-Prot (6 proteins, 3 organisms):
- Rattus norvegicus (Rat): Eci1, Enoyl-CoA delta isomerase 1, mitochondrial (P23965; physiological direction left-to-right; curator inference; PMID:8218206); Eci2, Enoyl-CoA delta isomerase 2 (Q5XIC0; physiological direction left-to-right; experimental; PMID:11781327)
- Homo sapiens (Human): ECI2, Enoyl-CoA delta isomerase 2 (O75521; physiological direction left-to-right; curator inference; PMID:25515061); ECI1, Enoyl-CoA delta isomerase 1, mitochondrial (P42126; physiological direction left-to-right; curator inference; PMID:26474213, PMID:7818490)
- Mus musculus (Mouse): Eci1, Enoyl-CoA delta isomerase 1, mitochondrial (P42125; physiological direction left-to-right; by similarity); Eci2, Enoyl-CoA delta isomerase 2 (Q9WUR2; physiological direction left-to-right; by similarity)

Literature: PMID:11781327
